Pathway figure: Red blood cell—inflammation vicious circle in sickle cell disease
Paper: The Red Blood Cell—Inflammation Vicious Circle in Sickle Cell Disease. Elie Nader, et al. Front Immunol. 2020;11:454. PMC7082402, F1
Candidate Homo sapiens genes, from OCR of the figure and alias matching: NLRP3, TLR4, IL1B

Caption: The red blood cell—inflammation vicious circle in sickle cell disease. From RBC alterations to oxidative stress, inflammation and endothelial dysfunction: Sickled RBC are very fragile and prone to hemolyze. Hemolysis leads to the release of heme, iron, Hb and arginase into the plasma, which interfere with the metabolism/bioavailability of NO: (I) free arginase may hydrolyze the NO precursor Arginine; (II) free Hb scavenges NO at a rate of 1,000-fold faster than Hb encapsulated in the RBCs; (III) heme and iron increase ROS generation, which lead to the production of peroxynitrite. ROS production is also enhanced by Xanthine Oxidase activation, caused by the repetition of ischemic/reperfusion events. Decreased NO bioavailability and increased ROS activate endothelial cells, which in turn express adhesion molecules of both the CAM and Selectin families, promoting cell-cell interactions. Free heme is able to activate endothelial TLR4, which promotes inflammasome activation and cytokines production through NF-κB activation. Heme may also activate neutrophils, which would release NETs that can also affect endothelial cells and act as a scaffold for platelets and RBCs. Recent evidence also showed that free heme could stimulate the complement pathway with potential consequences at the endothelial cell level. From inflammation and oxidative stress to RBC alterations: This pro-inflammatory and pro-oxidative environment, resulting from sickle RBCs alterations, also impacts on RBC rheology and physiology. Increased ROS production may lower RBC deformability and increase RBC aggregation. Decreased NO bioavailability could also participate in the decrease of RBC deformability and promote eryptosis. NETs could also promote RBC eryptosis. Circulating inflammatory molecules, such as ET-1 and TGF-β, may activate RBC NADPH Oxidase, which in turn would produce ROS and further alter RBC. ROS and ET-1 are known to activate the RBC Gárdos channel, which could favor RBC dehydration and further promote HbS polymerization. The enhanced release of MP by sickled RBCs could further exacerbate inflammation and oxidative stress. Increased RBC phosphatidylserine exposure may favor the binding of complement proteins at the surface of RBCs, which can induce their lysis. RBCs also act as a reservoir and/or a sink for pro-inflammatory cytokines/chemokines. IL-8, TNF-α, and RANTES promote RBC dehydration through Gárdos channel activation in RBCs expressing DARC. IL-8 and RANTES can also lead to the activation of α4β1 integrin in sickle reticulocytes expressing DARC, contributing to the adhesion of these cells to the endothelium.
